Target: SRSF4
Organism: Homo sapiens
Identifier: Q08170
Protein name: Serine/arginine-rich splicing factor 4

Regulation collected from pathway and interaction resources:
- SRPK1 (SRSF protein kinase 1) acts on SRSF4 [HPRD, PhosphoPoint; PMID 10390541, 8208298]
- Signalling regulators without a cited paper, each acts on SRSF4: ATM [SPIKE]
- Signalling regulators without a cited paper, each activates SRSF4: MAP3K7, PIK3C3 [PhosphoNetworks, Wang]
- Binding partners, no direction known: FUS [HPRD, SPIKE; PMID 12581738, 16713569]; HAP1 [HPRD, SPIKE; PMID 16169070, 16713569]; PNN [HINT, HPRD, Lit-BM-17; PMID 14578391, 33961781]; RNPS1 [HINT, IntAct, Lit-BM-17, SPIKE; PMID 17353931, 33961781, 22365833, 17145710]; SCAF11 [HPRD, SPIKE; PMID 9447963, 16713569]; SREK1 [HINT, HPRD; PMID 14559993, 33961781]; SRRM2 [HINT, IntAct; PMID 33961781, 22365833]; SRSF6 [HINT, HPRD, IntAct, SPIKE; PMID 33961781, 16189514, 31515488]; TRA2B [HuRI, IntAct; PMID 22365833, 32296183]

Intercellular roles and location: intracellular